PTPN7 (protein tyrosine phosphatase, non-receptor type 7)
Signalling relations curated in SPIKE. Organism: Homo sapiens.

Interacts with: MAPK14 (IP) [PMID 16189514]